Organism: Homo sapiens
Category: Metabolite Pathway / Signaling

## Proteins
Glyceraldehyde-3-phosphate dehydrogenase (GAPDH, P04406); Fructose-bisphosphate aldolase A (ALDOA, P04075); 6-phosphofructokinase type C (PFKP, Q01813); Misshapen-like kinase 1 (MINK1, Q8N4C8); Nitric oxide synthase, inducible (NOS2, P35228); Insulin receptor (INSR, P06213); Interferon gamma (IFNG, P01579); Toll-like receptor 4 (TLR4, O00206); Interleukin-6 (IL6, P05231); Interleukin-6 receptor subunit beta (IL6ST, P40189); Insulin (INS, P01308); RELA

## Genes in the diagram
STAT3, HIF1A, LDHA, SLC2A1, RELA, HIF1AN, EGLN3

## Compounds and other labels in the diagram
Acetyl-CoA; Citric acid; D-Glucose; Hydroxide; Hypoxia; Inositol 1,4,5-trisphosphate; Insulin; L-Aspartic acid; L-Proline; Lipopolysaccharide; Magnesium; Oxygen; Pyruvate; Superoxide

## Description
Hypoxia triggers stabilization of hypoxia‑inducible factors (HIFs), oxygen‑sensitive transcription factors that orchestrate adaptive responses by inducing genes involved in angiogenesis, erythropoiesis, metabolism, and survival. Under normal oxygen (normoxia), HIF‑1α is prolyl‑hydroxylated by PHD1–3 and asparaginyl‑hydroxylated by FIH, leading to von Hippel–Lindau (pVHL) E3 ligase recognition and proteasomal degradation. During hypoxia, PHDs and FIH are inactive, allowing HIF‑1α to accumulate, dimerize with HIF‑1β/ARNT, recruit CBP/p300 coactivators, and bind hypoxia response elements (HREs) in target promoters, activating transcription of over 100 genes. Growth factors such as insulin feed into PI3K–AKT–mTORC1. Active mTORC1 phosphorylates S6K1 and 4E‑BP1, enhancing translation initiation—including that of HIF‑1α mRNA—and thereby increasing HIF‑1α protein levels, even under hypoxia; MAPK–ERK boosts HIF‑1α stability and co‑activator recruitment; mitochondrial reactive oxygen species (ROS) inhibit PHDs; and pro‑inflammatory cytokines (e.g., TNF‑α, IL‑1β) enhance HIF‑1α transcription through NF‑κB. Key HIF targets include vascular endothelial growth factor (VEGF) for angiogenesis, erythropoietin (EPO) for red blood cell production, glucose transporters (GLUT1/3) and glycolytic enzymes (e.g., HK2, LDHA) for metabolic reprogramming, and matrix metalloproteinases (MMPs) and chemokine receptors (e.g., CXCR4) for cell migration and invasion.

## References
PMID 26579469, PMID 29285833, PMID 34571989, PMID 36703877, PMID 34830491, PMID 3839598, PMID 14702039, PMID 15489334, PMID 3838278, PMID 3000353, PMID 2227443

Pathway: HIF-1 (Hypoxia) Signaling (SMP0546631)